N(tele)-phospho-L-histidyl/O-phospho-L-threonyl-[pyruvate, phosphate dikinase] (cpd42049) in ModelSEED biochemistry

Formed in:
- ADP + N(tele)-phospho-L-histidyl/L-threonyl-[pyruvate, phosphate dikinase] <=> AMP + H+ + N(tele)-phospho-L-histidyl/O-phospho-L-threonyl-[pyruvate, phosphate dikinase] (rxn51775)
Consumed in:
- Phosphate + H+ + N(tele)-phospho-L-histidyl/O-phospho-L-threonyl-[pyruvate, phosphate dikinase] <=> PPi + N(tele)-phospho-L-histidyl/L-threonyl-[pyruvate, phosphate dikinase] (rxn51776)